Regulator: caffeine
Type: chemical
Organism: Homo sapiens
Identifier: CHEBI:27732

Targets:
caffeine (chemical) down-regulates the activity of PDE2A by chemical inhibition. PMID 36476859